One subsystem of iZ_1308, a genome-scale metabolic model of Escherichia coli O157:H7 str. EDL933: 4 reactions and 6 genes.

1. D Galactosamine transport via PEPPyr  periplasm
   D Galactosamine [periplasm] + Phosphoenolpyruvate [cytosol] → D Galactosamine 6 phosphate [cytosol] + Pyruvate [cytosol]
   Genes: Z4488 and agaB [Z4492] and agaC [Z4493] and agaD [Z4494]

2. N Acetyl D Galactosamine 6 phosphate isomerase, EC 5.3.1.-
   D Galactosamine 6 phosphate + H2O → Ammonium + D-Tagatose 6-phosphate  (cytosol)
   Genes: Z4497m

3. Raffinose hydrolase, EC 3.2.1.26
   H2O + Raffinose → D-Fructose + Melibiose  (periplasm)
   Genes: Z3625

4. D Galactosamine 6 phosphate isomerase
   N Acetyl D galactosamine 6 phosphate + H2O → D Galactosamine 6 phosphate + Ammonium  (cytosol)
   Genes: Z4497m

Subsystem: Alternate Carbon source